Trehalose degradation in Salmonella agona (strain SL483)

Class: Glycan degradation

Sub-pathway: D-glucose from alpha,alpha-trehalose
Step 1 of 1: Cytoplasmic trehalase, gene treF (SeAg_B3810), UniProt B5F9H0, EC 3.2.1.28
  alpha,alpha-trehalose + H2O = alpha-D-glucose + beta-D-glucose [RHEA:32675]
  Location: Cytoplasm
  Function: Hydrolyzes trehalose to glucose. Could be involved, in cells returning to low osmolarity conditions, in the utilization of the accumulated cytoplasmic trehalose, which was synthesized in response to high osmolarity.
  Evidence for the pathway: by sequence model
